# BAX homo-oligomer complex

Organism: Homo sapiens
Source: CORUM
Purification: cross-linking study
Reference: PMID 15757910

In unstimulated cells BAX normally exists as monomer. After apoptotic stimulation Bax is oligomerized.

Subunits (1):
- BAX (BCL2 associated X, apoptosis regulator): Apoptosis regulator BAX

Synonyms: BAX homo-oligomer complex, after apoptotic stimulation
Functions: mitochondrion; apoptotic process
